Cysteine Metabolism in Homo sapiens
Subsystem of RECON1, a genome-scale metabolic model of Homo sapiens. It holds 20 reactions and 15 genes.

1. 2-Aminoacrylate sulfotransferase (2AMACSULT)
   2-Aminoacrylate + NADPH + 3'-Phosphoadenylyl sulfate -> L-Cysteate + NADP+ + Adenosine 3',5'-bisphosphate  (cytosol)
   MetaNetX MNXR94779

2. L-Cysteate:2-oxoglutarate aminotransferase (LCYSTAT), EC 2.6.1.1
   L-Cysteate + 2-Oxoglutarate <-> 3-Sulfopyruvate + L-Glutamate  (cytosol)
   Genes: GOT1
   KEGG R02433; MetaNetX MNXR95161

3. L-sulfolactate dehydrogenase (NAD+) (SLDx), EC 1.1.1.310
   NAD+ + Sl L c <-> 3-Sulfopyruvate + H+ + NADH  (cytosol)
   Genes: MDH1B or MDH1
   Rhea 28197, 28195; KEGG R05693; MetaNetX MNXR104442

4. Cysteine transaminase (CYSTA), EC 2.6.1.3, 2.6.1.1
   2-Oxoglutarate + L-Cysteine <-> L-Glutamate + Mercaptopyruvate  (cytosol)
   Genes: GOT1
   Rhea 17444, 17442; KEGG R00896, R00895; MetaNetX MNXR96990

5. 3-Mercaptolactate:NAD+ oxidoreductase irreversible (MCLORi), EC 1.1.1.27
   H+ + Mercaptopyruvate + NADH <-> 3-Mercaptolactate + NAD+  (cytosol)
   Genes: UEVLD or LDHC or LDHC or LDHAL6B or LDHAL6A or LDHA or (LDHB and LDHA) or LDHB
   MetaNetX MNXR101419

6. 3-mercaptolactate:cysteine reductase (MCLACCYSR)
   L-Cysteine + 3-Mercaptolactate + NAD+ -> H+ + 3-mercaptolactate-cysteine disulfide + NADH  (cytosol)
   MetaNetX MNXR101418

7. 3-mercaptopyruvate sulfurtransferase (MCPST), EC 2.8.1.2
   Hydrogen cyanide + Mercaptopyruvate -> H+ + Pyruvate + Thiocyanate  (cytosol)
   Genes: MPST
   Rhea 21741, 21740; KEGG R03106; MetaNetX MNXR138585

8. 3-sulfino-alanine transaminase (irreversible) (3SALATAi), EC 2.6.1.1
   3-Sulfino-L-alanine + 2-Oxoglutarate + H+ -> 3-Sulfinopyruvate + L-Glutamate  (cytosol)
   Genes: GOT1
   MetaNetX MNXR94980

9. 3-sulfinopyruvate hydrolase (spotaneous reaction) (3SPYRSP), EC 3.13.1
   3-Sulfinopyruvate + H2O -> H+ + Pyruvate + Sulfite  (cytosol)
   MetaNetX MNXR94981

10. Sulfite oxidase (SULFOX), EC 1.8.2.1
   2 Ferricytochrome c [mitochondria] + H2O [cytosol] + Sulfite [cytosol] -> 2 Ferrocytochrome C [mitochondria] + 2 H+ [cytosol] + Sulfate [cytosol]
   Genes: SUOX
   MetaNetX MNXR138844

11. 3-sulfino-alanine transaminase (irreversible), mitochondrial (3SALATAim), EC 2.6.1.1
   3-Sulfino-L-alanine + 2-Oxoglutarate + H+ -> 3-Sulfinopyruvate + L-Glutamate  (mitochondria)
   Genes: GOT2
   MetaNetX MNXR94980

12. 3-sulfinopyruvate hydrolase (spotaneous reaction), mitochondrial (3SPYRSPm), EC 3.13.1
   3-Sulfinopyruvate + H2O -> H+ + Pyruvate + Sulfite  (mitochondria)
   MetaNetX MNXR94981

13. L-Cysteine:2-oxoglutarate aminotransferase (CYSTAm), EC 2.6.1.3, 2.6.1.1
   2-Oxoglutarate + L-Cysteine <-> L-Glutamate + Mercaptopyruvate  (mitochondria)
   Genes: GOT2
   Rhea 17444, 17442; KEGG R00896, R00895; MetaNetX MNXR96990

14. Aspartate aminotransferase, cysteate forming, mitochondria (LCYSTATm), EC 2.6.1.1
   L-Cysteate + 2-Oxoglutarate <-> 3-Sulfopyruvate + L-Glutamate  (mitochondria)
   Genes: GOT2
   KEGG R02433; MetaNetX MNXR95161

15. L-sulfolactate dehydrogenase (NAD+), mitochondrial (SLDxm), EC 1.1.1.310
   NAD+ + Sl L c <-> 3-Sulfopyruvate + H+ + NADH  (mitochondria)
   Genes: MDH2
   Rhea 28197, 28195; KEGG R05693; MetaNetX MNXR104442

16. Cyanide sulfurtransferase, mitochondrial (CYANSTm), EC 2.8.1.1
   Hydrogen cyanide + Thiosulfate -> H+ + Sulfite + Thiocyanate  (mitochondria)
   Genes: TST
   Rhea 16883, 16884; KEGG R01931; MetaNetX MNXR138187

17. Glutathione:cystine oxidoreductase (CYSGLTH), EC 1.8.4.4
   L Cystine + 2 Reduced glutathione <-> 2 L-Cysteine + Oxidized glutathione  (cytosol)
   KEGG R01113; MetaNetX MNXR96999

18. L-Cystine Lysteine-lyase (deaminating) (CYSLYSL), EC 4.4.1.8, 4.4.1.1
   L Cystine + H2O -> Ammonium + Pyruvate + Thiocysteine  (cytosol)
   Rhea 24928, 24929; KEGG R02408; MetaNetX MNXR96943

19. Cystathionine g lyase (CYSTGL), EC 4.4.1.1
   L-Cystathionine + H2O -> 2-Oxobutanoate + L-Cysteine + Ammonium  (cytosol)
   Genes: CTH or CTH
   Rhea 14008, 14006; KEGG R01001; MetaNetX MNXR97012

20. L-sulfolactate transport (cytosol to extracellular) (SLDt)
   Sl L c [cytosol] -> Sl L c [extracellular space]
   MetaNetX MNXR104441